Kulyashov2020 - Genome-Scale Metabolic Model for Geobacillus icigianus (BioModels BIOMD0000001091): Anthocyanin biosynthesis
Organism: Geobacillus icigianus
6 reactions and 1 gene.
The model assigns no subsystems; reactions are grouped by the KEGG pathway of their KEGG reaction, so a group may be only a fragment of its pathway.

reaction | equation | compartment | EC | gene rule | PMID
R07880: hydroxycinnamoyl-CoA:anthocyanidin 3,5-diglucoside 5-O-glucoside-6'''-O-hydroxycinnamoyltransferase | 4-Coumaroyl-CoA + Pelargonin <=> CoA + Pelargonidin 3-O-beta-D-glucoside 5-O-(6-coumaroyl-beta-D-glucoside) | cytosol | 2.3.1.153 | EP10_15090 | -
R07931: hydroxycinnamoyl-CoA:anthocyanidin 3,5-diglucoside 5-O-glucoside-6'''-O-hydroxycinnamoyltransferase | Caffeoyl-CoA + Cyanin <=> CoA + Cyanidin 3-glucoside 5-caffeoylglucoside | cytosol | 2.3.1.153 | EP10_15090 | -
R07944: hydroxycinnamoyl-CoA:anthocyanidin 3,5-diglucoside 5-O-glucoside-6'''-O-hydroxycinnamoyltransferase | Caffeoyl-CoA + Delphin <=> CoA + Delphinidin 3-glucoside 5-caffoyl-glucoside | cytosol | 2.3.1.153 | EP10_15090 | -
R07883: hydroxycinnamoyl-CoA:anthocyanidin 3,5-diglucoside 5-O-glucoside-6'''-O-hydroxycinnamoyltransferase | 4-Coumaroyl-CoA + Delphin <=> CoA + Delphinidin 3-O-beta-D-glucoside 5-O-(6-coumaroyl-beta-D-glucoside) | cytosol | 2.3.1.153 | EP10_15090 | -
R07930: hydroxycinnamoyl-CoA:anthocyanidin 3,5-diglucoside 5-O-glucoside-6'''-O-hydroxycinnamoyltransferase | Caffeoyl-CoA + Pelargonin <=> CoA + Pelargonidin 3-glucoside 5-caffeoylglucoside | cytosol | 2.3.1.153 | EP10_15090 | -
R07882: hydroxycinnamoyl-CoA:anthocyanidin 3,5-diglucoside 5-O-glucoside-6'''-O-hydroxycinnamoyltransferase | 4-Coumaroyl-CoA + Cyanin <=> CoA + Cyanidin 3-O-beta-D-glucoside 5-O-(6-coumaroyl-beta-D-glucoside) | cytosol | 2.3.1.153 | EP10_15090 | -